Peptidyl-diphthamide biosynthesis in Saccharolobus islandicus (strain M.16.4 / Kamchatka #3) (Sulfolobus islandicus)

Class: Protein modification

Member: Diphthine synthase, gene dphB (M164_1257), UniProt C4KGZ7, EC 2.1.1.98
  2-[(3S)-amino-3-carboxypropyl]-L-histidyl-[translation elongation factor 2] + 3 S-adenosyl-L-methionine = diphthine-[translation elongation factor 2] + 3 S-adenosyl-L-homocysteine + 3 H(+) [RHEA:36415]
  Function: S-adenosyl-L-methionine-dependent methyltransferase that catalyzes the trimethylation of the amino group of the modified target histidine residue in translation elongation factor 2 (EF-2), to form an intermediate called diphthine. The three successive methylation reactions represent the second step of diphthamide biosynthesis.
  Evidence for the pathway: by sequence model
